capsule polysaccharide biosynthesis locus of Acinetobacter baumannii (PUL0071)

Experimentally studied polysaccharide utilization locus (dbCAN-PUL).
Substrate: capsule polysaccharide
Direction: biosynthesis
Organism: Acinetobacter baumannii
Genome: KJ459911, 1-42260
Loci: wzc-wzb-wza-gna-psaA-psaB-psaC-psaD-psaE-psaF-wzx-kpsS1-wzy-gtr3-grt4-gtr5-itrA3-galU-ugd-gpi-gne1-pgm
Evidence: sugar utilization assay, NMR, sequence homology analysis
PMID: 30664967
CAZyme families: GT0|GT14,GT2,GT25,GT4,CE4
Paper: Production of the K16 capsular polysaccharide by Acinetobacter baumannii ST25 isolate D4 involves a novel glycosyltransferase encoded in the KL16 gene cluster. 30664967, Int J Biol Macromol. 2019 May 1;128:101-106. doi: 10.1016/j.ijbiomac.2019.01.080. Epub 2019 Jan 18.

A new capsular polysaccharide (CPS) biosynthesis gene cluster, KL16, was found in the genome sequence of a clinical Acinetobacter baumannii ST25 isolate, D4. The variable part of KL16 contains a module of genes for synthesis of 5,7-diacetamido-3,5,7,9-tetradeoxy-l-glycero-l-manno-non-2-ulosonic acid (5,7-di-N-acetylpseudaminic acid, Pse5Ac7Ac), a gene encoding ItrA3 that initiates the CPS synthesis with d-GlcpNAc, and two glycosyltransferase (Gtr) genes. The K16 CPS was studied by sugar analysis and Smith degradation along with 1D and 2D (1)H and (13)C NMR spectroscopy, and shown to be built up of linear trisaccharide repeats containing d-galactose (d-Gal), N-acetyl-d-glucosamine (d-GlcNAc), and Pse5Ac7Ac. The d-Galp residue is linked to the d-GlcpNAc initiating sugar via a beta-(1 --> 3) linkage evidently formed by a Gtr5 variant, Gtr5(K16), encoded in KL16. This reveals an altered or relaxed substrate specificity of this variant as the majority of Gtr5-type glycosyltransferases have previously been shown to form a beta-d-Galp-(1 --> 3)-d-GalpNAc linkage. The beta-Psep5Ac7Ac-(2 --> 4)-d-Galp linkage is predicted to be formed by the other glycosyltransferase, Gtr37, which does not match members of any known glycosyltransferase family.

Genes in order:

mviN, 1-1542 (+): transporter, TC 2.A.66.4.5
fklB, 1588-2283 (-)
fkpA, 2334-3056 (-)
wzc, 3249-5435 (-): transporter, TC 8.A.3.3.2
wzb, 5455-5883 (-)
wza, 5888-7006 (-): transporter, TC 1.B.18.3.1
gna, 7344-8618 (+)
psaA, 8665-9663 (+): transporter, TC 9.B.18.2.1
psaB, 9665-10825 (+): signal transduction protein, Aminotran_1_2
psaC, 10828-11520 (+)
psaD, 11524-12621 (+)
psaE, 12615-13130 (+)
psaF, 13132-14181 (+)
wzx, 14181-15413 (+): transporter, TC 2.A.66.2.19
kpsS1, 15416-16858 (+)
wzy, 17192-18172 (+)
gtr3, 18176-18787 (+)
gtr4, 18792-19616 (+): CAZyme, GT0 + GT14
gtr5, 19616-20449 (+): CAZyme, GT2_Glycos_transf_2 + GT2
itrA2, 20462-21082 (+): transporter, TC 9.B.18.1.2
galU, 21006-21983 (+)
ugd, 22099-23361 (+)
gpi, 23358-25028 (+)
gne1, 25021-26037 (+)
pgm, 26082-27452 (-)
lldP, 27821-29488 (+): transporter, TC 2.A.14.1.1
aspS, 29589-31367 (+)
gtrOC7, 31420-32511 (-)
gtrOC6, 32907-33836 (-)
gtrOC5, 33866-34621 (-): CAZyme, GT25
AHZ89392.1, 34927-35373 (-)
AHZ89393.1, 35448-36017 (-)
gtrOC4, 36766-37800 (-): CAZyme, GT4
gtrOC3, 37812-38576 (-): transporter, TC 4.D.1.3.2
pda1, 38573-39328 (-): CAZyme, CE4
gtrOC2, 39325-40353 (-)
gtrOC1, 40376-41266 (-)
ilvE, 41334-42260 (-)